lead nitrate
Oreochromis niloticus, Comparative Toxicogenomics Database, MeSH C017461

Effects on cell and tissue processes:
- lead nitrate affects chloride ion homeostasis, in Serum (PMID 21229307)
- [lead nitrate affects chloride ion homeostasis] which results in decreased abundance of Chlorides, in Serum (PMID 21229307)
- lead nitrate affects cholesterol homeostasis, in Serum (PMID 21229307)
- [lead nitrate affects cholesterol homeostasis] which results in increased abundance of Cholesterol, in Serum (PMID 21229307)
- lead nitrate affects glucose homeostasis, in Serum (PMID 21229307)
- [lead nitrate affects glucose homeostasis] which results in increased abundance of Blood Glucose, in Serum (PMID 21229307)
- lead nitrate results in increased positive regulation of cortisol secretion, in Serum (PMID 21229307)
- lead nitrate affects potassium ion homeostasis, in Serum (PMID 21229307)
- [lead nitrate affects potassium ion homeostasis] which results in increased abundance of Potassium, in Serum (PMID 21229307)
- lead nitrate affects sodium ion homeostasis, in Serum (PMID 21229307)
- [lead nitrate affects sodium ion homeostasis] which results in decreased abundance of Sodium, in Serum (PMID 21229307)
